Pimasertib (USAN/INN)
KEGG drug D10426

## Properties
Formula: C15H15FIN3O3
Exact mass: 431.0142
Mol weight: 431.20

## Efficacy
Antineoplastic, Mitogen-activated extracellular signal-regulated kinase (MEK) inhibitor

## Targets
MAP2K (MEK)

## Pathways of the targets
MAPK signaling pathway (hsa04010)
ErbB signaling pathway (hsa04012)
Ras signaling pathway (hsa04014)
Pathways in cancer (hsa05200)

## Class
Antineoplastic
DG03137  MEK inhibitor

## Classification
Drug groups > Antineoplastic > DG03137  MEK inhibitor > DG01410  Pimasertib
Target-based classification of drugs > Protein kinases > Serine/threonine kinases > STE group > MAP2K (MEK)

## Comment
Chemical structure group: DG01410

## Cross-references
CAS: 1236699-92-5
PubChem: 172232519
PDB-CCD: QOA[PDBj]
